A drug

Properties
* Formula: C15H13ClFNO2
* Exact mass: 293.0619
* Mol weight: 293.72

Efficacy
* Anti-inflammatory, COX-2 inhibitor

Targets
* PTGS2 (COX2)

Pathways of the targets
* Arachidonic acid metabolism (hsa00590)

Interactions
* Drug interaction

Class
* Anti-inflammatory
* DG01504  Nonsteroidal anti-inflammatory drug (NSAID)
* DG01922  Selective COX2 inhibitor
* DG01907  Anti-inflammatory drug, coxibs

Name of this drug: Lumiracoxib (USAN/INN)
KEGG drug D03714

Classification
* Anatomical Therapeutic Chemical (ATC) classification > M MUSCULO-SKELETAL SYSTEM > M01 ANTIINFLAMMATORY AND ANTIRHEUMATIC PRODUCTS > M01A ANTIINFLAMMATORY AND ANTIRHEUMATIC PRODUCTS, NON-STEROIDS > M01AH Coxibs > M01AH06 Lumiracoxib
* Drug groups > Anti-inflammatory > DG01504  Nonsteroidal anti-inflammatory drug (NSAID) > DG01922  Selective COX2 inhibitor > DG01907  Anti-inflammatory drug, coxibs
* Target-based classification of drugs > Enzymes > Oxidoreductases (EC1) > Prostaglandin synthase > PTGS2 (COX2)

Comment
* ATC code: M01AH06

Cross-references
* CAS: 220991-20-8
* PubChem: 17397805
* PDB-CCD: LUR[PDBj]
* LigandBox: D03714
